MNXR166610: reaction in the MetaNetX namespace

Reaction: H(+) + ADP + alpha-D-Glc-(1->3)-L-alpha-D-Hep-(1->3)-4-O-PO3(2-)-L-alpha-D-Hep-(1->5)-[alpha-Kdo-(2->4)]-alpha-Kdo-(2->6)-lipid A = ATP + alpha-D-Glc-(1->3)-L-alpha-D-Hep-(1->3)-L-alpha-D-Hep-(1->5)-[alpha-Kdo-(2->4)]-alpha-Kdo-(2->6)-lipid A
Mass and charge balanced.
Compounds:
- H(+) (MNXM1; mnx:PROTON), H, charge 1, SMILES [H+]
- ADP (MNXM40333; chebi:456216), C10H12N5O10P2, charge -3, SMILES NC1=NC=NC2=C1N=CN2[C@@H]1O[C@H](COP(=O)([O-])OP(=O)([O-])[O-])[C@@H](O)[C@H]1O
- alpha-D-Glc-(1->3)-L-alpha-D-Hep-(1->3)-4-O-PO3(2-)-L-alpha-D-Hep-(1->5)-[alpha-Kdo-(2->4)]-alpha-Kdo-(2->6)-lipid A (MNXM734819; chebi:61998), C130H229N2O59P3, charge -8, SMILES CCCCCCCCCCCCCC(=O)O[C@H](CCCCCCCCCCC)CC(=O)O[C@@H]1[C@@H](NC(=O)C[C@@H](CCCCCCCCCCC)OC(=O)CCCCCCCCCCC)[C@H](OC[C@H]2O[C@H](OP(=O)([O-])[O-])[C@H](NC(=O)C[C@H](O)CCCCCCCCCCC)[C@@H](OC(=O)C[C@H](O)CCCCCCCCCCC)[C@@H]2O)O[C@H](CO[C@]2(C(=O)[O-])C[C@@H](O[C@]3(C(=O)[O-])C[C@@H](O)[C@@H](O)[C@@H]([C@H](O)CO)O3)[C@@H](O[C@H]3O[C@H]([C@@H](O)CO)[C@@H](OP(=O)([O-])[O-])[C@H](O[C@H]4O[C@H]([C@@H](O)CO)[C@@H](O)[C@H](O[C@H]5O[C@H](CO)[C@@H](O)[C@H](O)[C@H]5O)[C@@H]4O)[C@@H]3O)[C@@H]([C@H](O)CO)O2)[C@H]1OP(=O)([O-])[O-]
- ATP (MNXM3; chebi:30616), C10H12N5O13P3, charge -4, SMILES NC1=NC=NC2=C1N=CN2[C@@H]1O[C@H](COP(=O)([O-])OP(=O)([O-])OP(=O)([O-])[O-])[C@@H](O)[C@H]1O
- alpha-D-Glc-(1->3)-L-alpha-D-Hep-(1->3)-L-alpha-D-Hep-(1->5)-[alpha-Kdo-(2->4)]-alpha-Kdo-(2->6)-lipid A (MNXM734817; chebi:61997), C130H230N2O56P2, charge -6, SMILES CCCCCCCCCCCCCC(=O)O[C@H](CCCCCCCCCCC)CC(=O)O[C@@H]1[C@@H](NC(=O)C[C@@H](CCCCCCCCCCC)OC(=O)CCCCCCCCCCC)[C@H](OC[C@H]2O[C@H](OP(=O)([O-])[O-])[C@H](NC(=O)C[C@H](O)CCCCCCCCCCC)[C@@H](OC(=O)C[C@H](O)CCCCCCCCCCC)[C@@H]2O)O[C@H](CO[C@]2(C(=O)[O-])C[C@@H](O[C@]3(C(=O)[O-])C[C@@H](O)[C@@H](O)[C@@H]([C@H](O)CO)O3)[C@@H](O[C@H]3O[C@H]([C@@H](O)CO)[C@@H](O)[C@H](O[C@H]4O[C@H]([C@@H](O)CO)[C@@H](O)[C@H](O[C@H]5O[C@H](CO)[C@@H](O)[C@H](O)[C@H]5O)[C@@H]4O)[C@@H]3O)[C@@H]([C@H](O)CO)O2)[C@H]1OP(=O)([O-])[O-]

The same reaction in each source database:
- Rhea 29919: alpha-D-Glc-(1->3)-L-alpha-D-Hep-(1->3)-L-alpha-D-Hep-(1->5)-[alpha-Kdo-(2->4)]-alpha-Kdo-(2->6)-lipid A + ATP = alpha-D-Glc-(1->3)-L-alpha-D-Hep-(1->3)-4-O-PO3(2-)-L-alpha-D-Hep-(1->5)-[alpha-Kdo-(2->4)]-alpha-Kdo-(2->6)-lipid A + ADP + H(+)
